Molecular mechanisms involved in apigenin-induced sensitization to doxorubicin in human TNBC spheroids
Apigenin by targeting hnRNPA2 sensitizes triple-negative breast cancer spheroids to doxorubicin-induced apoptosis and regulates expression of ABCC4 and ABCG2 drug efflux transporters. Meenakshi Sudhakaran, et al. Biochem Pharmacol. ;182:114259-114259. PMC8020486, Fig. 8

Schematic model of molecular mechanisms involved in apigenin-induced sensitization to doxorubicin in human TNBC spheroids. Apigenin sensitizes TNBC spheroids to doxorubicin treatment by inducing double stranded DNA breaks and triggering the caspase-9-mediated intrinsic apoptotic pathway leading to caspase-3 activation, without impacting caspase-8 activity. Thus, apigenin through hnRNPA2 sensitizes TNBC spheroids to doxorubicin-induced apoptosis. In addition, through hnRNPA2 dependent and independent mechanisms apigenin downregulates the expression of ABC efflux transporters, which may lead to increased doxorubicin accumulation.

Candidate Homo sapiens genes, from OCR of the figure and alias matching: SLC22A16, SERPINF2, HEATR6, ABCB1, ABCG2, ABCC4
